Major receptors targeted by epinephrine and norepinephrine
Homo sapiens pathway, WikiPathways WP4589
Classified as: epinephrine signaling pathway; norepinephrine signaling pathway; cardiac muscle cell; classic metabolic pathway; hepatocyte; cell of skeletal muscle

The physiologic "fear" response is associated with the signaling activity of adrenergic receptors stimulated by epinephrine and norepinephrine.

How the pathway is wired:
- [Neurotransmitters] -> Norepinephrine (dashed line)
- [Neurotransmitters] -> Epinephrine (dashed line)
- Norepinephrine binds α2 receptor (α2A receptor (ADRA2A), α2B receptor (ADRA2B), α2C receptor (ADRA2C))
- Norepinephrine binds α1 receptors: (α1A receptor, α1B receptor, α1D receptor (ADRA1D))
- Norepinephrine binds β1 receptor (ADRB1)
- α2 receptor (α2A receptor (ADRA2A), α2B receptor (ADRA2B), α2C receptor (ADRA2C)) -| cAMP + Vasoconstriction of tissues (except brain)
- α1 receptors: (α1A receptor, α1B receptor, α1D receptor (ADRA1D)) stimulates PLC
- β1 receptor (ADRB1) stimulates AC (Activation)
- Epinephrine binds β1 receptor (ADRB1)
- Epinephrine binds β2 receptor (ADRB2)
- β2 receptor (ADRB2) stimulates (ADCY1, AC, ADCY2, ADCY3, ADCY4, ADCY5, ADCY6, ADCY7, ADCY8, ADCY9, ADCY10) (Activation)
- ATP => cAMP + Pyro- phosphate (catalysed by (ADCY1, AC, ADCY2, ADCY3, ADCY4, ADCY5, ADCY6, ADCY7, ADCY8, ADCY9, ADCY10), AC; Rhea 15390)
- PIP3 => IP3 + DAG (catalysed by PLC)
- IP3 -> Ca²⁺
- IP3 -> Vasoconstriction of tissues (except brain)
- Ca²⁺ stimulates PKC
- PKC -> Protein phosphorylation
- DAG stimulates PKC
- A protein (Serine) => A protein (Serine {P}) (catalysed by PKA (itself stimulated by cAMP))
- A protein (Serine {P}) -| ([Glycolysis], [Glycogen synthesis])
- A protein (Serine {P}) stimulates [Glycogen breakdown]
- A protein (Serine {P}) stimulates [Glycolysis]
- A protein (Threonine) => A protein (Threonine {P}) (catalysed by PKA (itself stimulated by cAMP))
- A protein (Threonine {P}) -| ([Glycolysis], [Glycogen synthesis])
- A protein (Threonine {P}) stimulates [Glycogen breakdown]
- A protein (Threonine {P}) stimulates [Glycolysis]

Members (18): ADRB2, ADRB1, α1A receptor, ADRA2A, ADCY1, α1B receptor, ADRA1D, ADRA2B, ADRA2C, ADCY2, ADCY3, ADCY4, ADCY5, ADCY6, ADCY7, ADCY8, ADCY9, ADCY10

Compounds: Ca²⁺, ATP, Epinephrine, Norepinephrine, Serine, PIP3, DAG, IP3, Pyro- phosphate, cAMP, Threonine

Linked pathways: Neurotransmitters; Glycolysis; Glycogen synthesis; Glycogen breakdown
Diagram labels: Release from brain; Legend; Conversion; Stimulation; Inhibition; Liver or muscle cell; Binding; Releases calcium into cytoplasm; Heart and skeletal muscles; Liver cells; Liver, heart and skeletal muscle cells; Protein phosphorylation
Notes on components:
- β2 receptor (ADRB2): G protein–coupled receptor (GPCR)
- β1 receptor (ADRB1): G protein–coupled receptor (GPCR)
- PKC: Protein Kinase C
- Epinephrine: AKA adrenaline
- PKA: Protein Kinase A
- PIP3: inositol 4,5-biphosphate
- DAG: diacylglycerol
- IP3: inositol triphosphate
- AC: "There are ten known isoforms of adenylyl cyclases in mammals" [https://en.wikipedia.org/wiki/Adenylyl_cyclase]
References:
- Glen D. Lawrence (2010) The Fats of Life: Essential Fatty Acids in Health and Disease Rutgers University Press; ISBN 978-0-8135-4677-3. ISBN 9780813546773